Reaction: H+ + NADPH + O2 + Salicylate <-> H2O + NADP+ + 2,4-Dihydroxybenzoate (SABIO-RK)

Aspergillus niger: benzoate 4-monooxygenase (EC 1.14.14.92), bphA (A2QTW5). Source: Purification and characterization of benzoate-para-hydroxylase, a cytochrome P450 (CYP53A1), from Aspergillus niger (PMID 11594739).
  O2 + NADPH + H+ + Salicylate => H2O + 2,4-Dihydroxybenzoate + NADP+